A compound

Properties
* Formula: C3H8N3O5P
* Exact mass: 197.0202
* Mol weight: 197.09

Reactions
* ATP + Guanidinoacetate <=> ADP + this compound (R02575, EC 2.7.3.1)

Pathways
* Arginine and proline metabolism (map00330)
* Metabolic pathways (map01100)

This compound is Phosphoguanidinoacetate.
KEGG compound C03166
Also called: Guanidinoacetate phosphate

Cross-references
* PubChem: 6049
* ChEBI: 16034
* J-GLOBAL: J2.740.866D
